MNXR96892: Crmp hs transport

Reaction: an N-acylsphing-4-enine 1-phosphate (MNXM741442) [side 1] = an N-acylsphing-4-enine 1-phosphate (MNXM741442) [side 2]
Mass and charge balanced. Transport between compartments.
Compounds:
- an N-acylsphing-4-enine 1-phosphate (MNXM741442; chebi:57674), C19H35NO6P*, charge -2, SMILES [*]C(=O)N[C@@H](COP(=O)([O-])[O-])[C@H](O)/C=C/CCCCCCCCCCCCC

The same reaction in each source database:
- BiGG CRMPte (Crmp hs transport): Ceramide 1-phosphate [extracellular] = Ceramide 1-phosphate [cytosol]
- BiGG EX_crmp_hs_e (Ceramide 1-phosphate exchange): Ceramide 1-phosphate [model boundary] = Ceramide 1-phosphate [extracellular]
- Rhea 38955: an N-acylsphing-4-enine 1-phosphate(in) = an N-acylsphing-4-enine 1-phosphate(out)
